MNXR202063: reaction in the MetaNetX namespace

Reaction: tRNA(Ser) + L-threonine = L-threonyl-tRNA(Ser) + H2O
Not balanced or not checked.

The same reaction in each source database:
- Rhea 74235: L-threonyl-tRNA(Ser) + H2O = tRNA(Ser) + L-threonine
